# precorrin-2 methyltransferase CobI (cobI, PA2904); also called cbiL

Organism: Pseudomonas aeruginosa PAO1
Location: Cytoplasmic
General function: cofactor biosynthetic process, cobalamin biosynthetic process, metabolic process
Specific function: ferredoxin-NADP+ reductase activity, precorrin-2 C20-methyltransferase activity, S-adenosylmethionine-dependent methyltransferase activity, methyltransferase activity

## Gene Ontology
Function: ferredoxin-NADP+ reductase activity; precorrin-2 C20-methyltransferase activity; S-adenosylmethionine-dependent methyltransferase activity; methyltransferase activity
Process: cofactor biosynthetic process; cobalamin biosynthetic process; metabolic process